Organism: Ipomoea triloba (Trilobed morning glory)

Member: Chalcone synthase A, gene CHSA, UniProt P48403, EC 2.3.1.74
  (E)-4-coumaroyl-CoA + 3 malonyl-CoA + 3 H(+) = 2',4,4',6'-tetrahydroxychalcone + 3 CO2 + 4 CoA [RHEA:11128]
Member: Chalcone synthase B, gene CHSB, UniProt P48404, EC 2.3.1.74
  (E)-4-coumaroyl-CoA + 3 malonyl-CoA + 3 H(+) = 2',4,4',6'-tetrahydroxychalcone + 3 CO2 + 4 CoA [RHEA:11128]
  Function: The primary product of this enzyme is 4,2',4',6'-tetrahydroxychalcone (also termed naringenin-chalcone or chalcone) which can under specific conditions spontaneously isomerize into naringenin.

Pathway: flavonoid biosynthesis (secondary metabolite biosynthesis) in Ipomoea triloba (Trilobed morning glory).
